Analyses of differentially expressed genes that were enriched at different timepoints
Multi-omics analyses and machine learning prediction of oviductal responses in the presence of gametes and embryos. Ryan M Finnerty, et al. eLife. 2025 Feb 26;13(NA). PMC11864756, SF1_3

KEGG pathway analysis of genes from bulk RNA-sequencing (RNA-seq) data in the TGF signaling pathway at (A) 0.5 dpc compared to 0.5 dpp and at (B) 1.5 dpc compared to 0.5 dpc. Expression of genes in the mitogen-activated protein kinase (MAPK) signaling pathways in single-cell RNA-sequencing (scRNA-seq) dataset in the (C) IU and (D) IA regions. qPCR validation of (E) Dusp5, Dusp6, and Dusp10 and (F) Mak1/2 and Mapk14 in the whole oviduct at 0.5 dpc, 1.5 dpc, 0.5 dpp, and 1.5 dpp (n = 3 mice/timepoint). **p < 0.01 compared to 0.5 dpc, unpaired t-test. Expression of genes in the neutrophil-mediated immunity in scRNA-seq dataset in the (G) IU and (H) IA regions

Possible Homo sapiens genes, matched automatically to the figure's text: DSPP, TNF, PSMD2, HSP90B3P, ACP5, CD40LG, TRAF2, TRRAP, TDRD7, SCYL1, MAFK, CUX1, CYTIP, CRTAP, CBARP, MAPK1, MAPK3, MAPK11, MAPK12, MAPK13, MAPK14, MAPK8, MAPK9, MAPK10, RNF2, FOS, FOSB, FOSL1, FOSL2, DUSP5, DUSP6, DUSP10, APP, RPS6KA5, RPS6KA4
